Automatic matches of the figure's words to Homo sapiens gene names (unchecked): RNF8, H2AX, TUB, MDC1, ATM, RNF168, BRCA1, RAD51

Caption: Schematic model of WRAP53β function in the DDR pathway. (Step 1) In response to IR, γH2AX and MDC1 accumulate at DSBs independently of WRAP53β. ATM-mediated phosphorylation of MDC1 makes MDC1 competent to bind RNF8. However, RNF8 is not yet localized at DSBs. (Step 2) WRAP53β is recruited to sites of DNA damage in an ATM-, H2AX-, and MDC1-dependent manner. Simultaneous binding of MDC1 and RNF8 to WRAP53β facilitates their direct interaction and retention of RNF8 at DSBs. (Step 3) Once assembled at DSBs, RNF8 catalyzes ubiquitylation of H2AX. Ubiquitylation at DSBs enables recruitment and accumulation of 53BP1, BRCA1, and RAD51 and subsequent DNA repair.
Paper: The scaffold protein WRAP53β orchestrates the ubiquitin response critical for DNA double-strand break repair. Sofia Henriksson, et al. Genes Dev. 2014 Dec 15;28(24):2726-2738. PMC4265676, F7
Pathway figure: Schematic model of WRAP53B function in the DDR pathway
